MNXR194711: reaction in the MetaNetX namespace

Reaction: L-cysteinyl-[NO transferase protein] (MNXM1135077) + 2 O2 (MNXM735438) + NADPH (MNXM738702) + L-arginine (MNXM739527) = S-nitroso-L-cysteinyl-[NO transferase protein] (MNXM1135078) + NADP(+) (MNXM5) + L-citrulline (MNXM732471) + 2 H2O (WATER)
Not balanced or not checked.
Compounds:
- L-cysteinyl-[NO transferase protein] (MNXM1135077; rheaG:17198)
- O2 (MNXM735438; chebi:15379), O2, charge 0, SMILES O=O
- NADPH (MNXM738702; chebi:57783), C21H26N7O17P3, charge -4, SMILES NC(=O)C1=CN([C@@H]2O[C@H](COP(=O)([O-])OP(=O)([O-])OC[C@H]3O[C@@H](N4C=NC5=C4N=CN=C5N)[C@H](OP(=O)([O-])[O-])[C@@H]3O)[C@@H](O)[C@H]2O)C=CC1
- L-arginine (MNXM739527; chebi:32682), C6H15N4O2, charge 1, SMILES NC(=[NH2+])NCCC[C@H]([NH3+])C(=O)[O-]
- S-nitroso-L-cysteinyl-[NO transferase protein] (MNXM1135078; rheaG:17199)
- NADP(+) (MNXM5; chebi:58349), C21H25N7O17P3, charge -3, SMILES NC(=O)C1=CC=C[N+]([C@@H]2O[C@H](COP(=O)([O-])OP(=O)([O-])OC[C@H]3O[C@@H](N4C=NC5=C4N=CN=C5N)[C@H](OP(=O)([O-])[O-])[C@@H]3O)[C@@H](O)[C@H]2O)=C1
- L-citrulline (MNXM732471; chebi:57743), C6H13N3O3, charge 0, SMILES NC(=O)NCCC[C@H]([NH3+])C(=O)[O-]
- H2O (WATER; mnx:WATER), H2O, charge 0, SMILES [H]O[H]

The same reaction in each source database:
- Rhea 67148: L-cysteinyl-[NO transferase protein] + L-arginine + NADPH + 2 O2 = S-nitroso-L-cysteinyl-[NO transferase protein] + L-citrulline + NADP(+) + 2 H2O
